Reaction: H(+) [side 1] + thioglycolate [side 1] + ADP [side 1] + phosphate [side 1] = thioglycolate [side 2] + ATP [side 1] + H2O [side 1]
Mass and charge balanced. Transport between compartments.

The same reaction in each source database:
- BiGG: ADP C10H12N5O10P2 [cytosol] + H+ [cytosol] + Phosphate [cytosol] + Thioglycolate C2H3O2S [cytosol] = ATP C10H12N5O13P3 [cytosol] + H2O H2O [cytosol] + Thioglycolate C2H3O2S [extracellular]
- ModelSEED: H2O [inside] + ATP [inside] + Thioglycolate [outside] = ADP [inside] + Phosphate [inside] + H+ [inside] + Thioglycolate [inside]

Names: Thioglycolate transport via ABC system; thioglycolate transport via ABC system; THIOGabc

Source identifiers: BiGG THIOGabc, ModelSEED rxn05657
MetaNetX MNXR104814
